Network: HBV HBx to Jak-STAT signaling pathway
KEGG network element N00548, Homo sapiens
Type: Pathogen

## Definition
X -> STAT3

## Steps
Step 1: X activates STAT3.

## Perturbants
K21854 (X)  X; HBV protein X

## Genes
STAT3; signal transducer and activator of transcription 3 (GeneID 6774)

## Network maps
JAK-STAT signaling (nt06518)
Hepatocellular carcinoma (nt06263)
Hepatitis B virus (HBV) (nt06162)

## Pathways
Hepatitis B (hsa05161)

## Diseases
Hepatocellular carcinoma (H00048)

## References
Waris G et al. Mitochondrially associated hepatitis B virus X protein constitutively activates transcription factors STAT-3 and NF-kappa B via oxidative stress. Mol Cell Biol 21:7721-30 (2001) doi:10.1128/MCB.21.22.7721-7730.2001
Panteva M et al. Hepatitis viruses and the MAPK pathway: is this a survival strategy? Virus Res 92:131-40 (2003) doi:10.1016/S0168-1702(02)00356-8
Lee YH and Yun Y. HBx protein of hepatitis B virus activates Jak1-STAT signaling. J Biol Chem 273:25510-5 (1998) PMID:9738022
